MNXR114453: S-adenosyl 3-(methylsulfanyl)propylamine:spermidine 3-aminopropyltransferase [N4-bis(aminopropyl)spermidine synthesizing]

Reaction: 2 S-methyl-5'-thioadenosine + N(4)-bis(aminopropyl)spermidine + 2 H(+) = 2 S-adenosyl 3-(methylsulfanyl)propylamine + spermidine
Mass and charge balanced.
Compounds:
- S-methyl-5'-thioadenosine (MNXM1101977; chebi:17509), C11H15N5O3S, charge 0, SMILES CSC[C@H]1O[C@@H](N2C=NC3=C2N=CN=C3N)[C@H](O)[C@@H]1O
- N(4)-bis(aminopropyl)spermidine (MNXM145866; chebi:82771), C13H38N5, charge 5, SMILES [NH3+]CCCC[N+](CCC[NH3+])(CCC[NH3+])CCC[NH3+]
- H(+) (MNXM1; mnx:PROTON), H, charge 1, SMILES [H+]
- S-adenosyl 3-(methylsulfanyl)propylamine (MNXM1103325; chebi:57443), C14H24N6O3S, charge 2, SMILES C[S+](CCC[NH3+])C[C@H]1O[C@@H](N2C=NC3=C(N)N=CN=C32)[C@H](O)[C@@H]1O
- spermidine (MNXM124; chebi:57834), C7H22N3, charge 3, SMILES [NH3+]CCCC[NH2+]CCC[NH3+]
EC numbers: 2.5.1.128 (N(4)-bis(aminopropyl)spermidine synthase)

The same reaction in each source database:
- KEGG R11154 (S-adenosyl 3-(methylsulfanyl)propylamine:spermidine 3-aminopropyltransferase [N4-bis(aminopropyl)spermidine synthesizing]): 2 S-Adenosylmethioninamine + Spermidine <=> 2 5'-Methylthioadenosine + N4-Bis(aminopropyl)spermidine
- MetaCyc RXN-15866: 2 S-adenosyl 3-(methylsulfanyl)propylamine + spermidine => 2 S-methyl-5'-thioadenosine + N4-bis(aminopropyl)spermidine + 2 H+
- Rhea 44132: 2 S-adenosyl 3-(methylsulfanyl)propylamine + spermidine = N(4)-bis(aminopropyl)spermidine + 2 S-methyl-5'-thioadenosine + 2 H(+)
- ModelSEED rxn45494: Spermidine + 2 S-Adenosylmethioninamine = 2 H+ + 2 5-Methylthioadenosine + N4-bis(aminopropyl)spermidine
